(1-(2,2-diphenyl-(1,3)dioxolan-4-yl)-ethyl)-dimethyl-amine
Cavia porcellus, Comparative Toxicogenomics Database, MeSH C425227

Interactions in context:
- (1-(2,2-diphenyl-(1,3)dioxolan-4-yl)-ethyl)-dimethyl-amine analog binds to and results in decreased activity of CHRM2 protein (PMID 11206470)
- (1-(2,2-diphenyl-(1,3)dioxolan-4-yl)-ethyl)-dimethyl-amine binds to and results in decreased activity of CHRM2 protein (PMID 11206470)
- (1-(2,2-diphenyl-(1,3)dioxolan-4-yl)-ethyl)-dimethyl-amine analog binds to and results in decreased activity of CHRM3 protein (PMID 11206470)
- (1-(2,2-diphenyl-(1,3)dioxolan-4-yl)-ethyl)-dimethyl-amine binds to and results in decreased activity of CHRM3 protein (PMID 11206470)
